Reaction: deoxyhemoglobin (MNXM4007) = Fe-protoporphyrin IX (MNXM737849) + a globin fragment (MNXM8654)
Not balanced or not checked.

The same reaction in each source database:
- ModelSEED: Hemoglobins = Fe-protoporphyrin IX + Globin-Fragments

Names: aspartic hemoglobinase II; 3.4.23.39-RXN.c; PFAPD; plasmepsin II
EC numbers: 3.4.23.39 (plasmepsin II)
Source identifiers: ModelSEED rxn18138
MetaNetX MNXR174476
